# Etentamig (USAN/INN)
KEGG drug D12990
Also called: Etentamig (genetical recombination) (JAN)

Properties
* Formula: C5461H8419N1489O1726S39
* Exact mass: 123721.5895
* Mol weight: 123797.83
* Type: Peptide Bispecific antibody
* Sequence: (Heavy chain) EVQLLESGGG LVQPGGSLRL SCAASGFTVS SYGMSWVRQA PGKGPEWVSG IRGSDGSTYY ADSVKGRFTI SRDNSKNTLY LQMNSLRAED TAVYYCAKQG ENDGPFDHRG QGTLVTVSSG GGGSEVQLLE SGGGLVQPGG SLRLSCAASG FTVSSYGMSW VRQAPGKGPE WVSGIRGSDG STYYADSVKG RFTISRDNSK NTLYLQMNSL RAEDTAVYYC AKQGENDGPF DHRGQGTLVT VSSESKYGPP CPPCPAPEAA GGPSVFLFPP KPKDTLMISR TPEVTCVVVD VSQEDPEVQF NWYVDGVEVH NAKTKPREEQ FNSTYRVVSV LTVLHQDWLN GKEYKCKVSN KGLPSSIEKT ISKAKGQPRE PQVYTLPPSQ EEMTKNQVSL SCAVKGFYPS DIAVEWESNG QPENNYKTTP PVLDSDGSFF LVSRLTVDKS RWQEGNVFSC SVMHEALHNH YTQKSLSLSL G (heavy chain) EVQLVESGGG LVQPGRSLRL SCAASGFTFD DYAMHWVRQA PGKGLEWVSG ISWNSGSIGY ADSVKGRFTI SRDNAKNSLY LQMNSLRAED TALYYCAKDS RGYGDYRLGG AYWGQGTLVT VSSASTKGPS VFPLAPCSRS TSESTAALGC LVKDYFPEPV TVSWNSGALT SGVHTFPAVL QSSGLYSLSS VVTVPSSSLG TKTYTCNVDH KPSNTKVDKR VESKYGPPCP PCPAPEAAGG PSVFLFPPKP KDTLMISRTP EVTCVVVDVS QEDPEVQFNW YVDGVEVHNA KTKPREEQFN STYRVVSVLT VLHQDWLNGK EYKCKVSNKG LPSSIEKTIS KAKGQPREPQ VYTLPPSQEE MTKNQVSLWC LVKGFYPSDI AVEWESNGQP ENNYKTTPPV LDSDGSFFLY SRLTVDKSRW QEGNVFSCSV MHEALHNHYT QKSLSLSLG (Light chain) EIVMTQSPAT LSVSPGERAT LSCRASQSVS SNLAWYQQKP GQAPRLLIYG ASTRATGIPA RFSGSGSGTE FTLTISSLQS EDFAVYYCQQ YNNWPWTFGQ GTKVEIKRTV AAPSVFIFPP SDEQLKSGTA SVVCLLNNFY PREAKVQWKV DNALQSGNSQ ESVTEQDSKD STYSLSSTLT LSKADYEKHK VYACEVTHQG LSSPVTKSFN RGEC (Disulfide bridge: H22-H96, H146-H220, H251-h229, H254-h232, H286-H346, H392-H450, h22-h96, h137-h206, h150-L214, h264-h324, h370-h428, L23-L88, L134-L194)

Efficacy
* Antineoplastic

Targets
* CD3E
* TNFRSF17 (BCMA, CD269)

Pathways of the targets
* Cytokine-cytokine receptor interaction (hsa04060)
* Hematopoietic cell lineage (hsa04640)
* T cell receptor signaling pathway (hsa04660)
* Intestinal immune network for IgA production (hsa04672)

Classification
* Target-based classification of drugs > Signaling molecules and receptors > Cytokine receptors > Tumor necrosis factor receptors > TNFRSF17 (BCMA, CD269)
* Target-based classification of drugs > Cell surface molecules and ligands > Other cell surface molecules > CD molecules > CD3E

Cross-references
* CAS: 2490552-52-6
* PubChem: 504099506
